1-octadecanoyl-2-(5Z,8Z,11Z,14Z-eicosatetraenoyl)-sn-glycerol + (9Z)-octadecenoyl-CoA = 1-octadecanoyl-2-(5Z,8Z,11Z,14Z)-eicosatetraenoyl-3-(9Z)-octadecenoyl-sn-glycerol + CoA
Rhea reaction RHEA:38307

Participants:
- 1-octadecanoyl-2-(5Z,8Z,11Z,14Z-eicosatetraenoyl)-sn-glycerol [1-stearoyl-2-arachidonoyl-sn-glycerol]: CHEBI:75728; formula C41H72O5, charge 0; SMILES CCCCC/C=C\C/C=C\C/C=C\C/C=C\CCCC(=O)O[C@@H](CO)COC(=O)CCCCCCCCCCCCCCCCC
- (9Z)-octadecenoyl-CoA [oleoyl-CoA(4−)]: CHEBI:57387; formula C39H64N7O17P3S, charge -4; SMILES CCCCCCCC/C=C\CCCCCCCC(=O)SCCNC(=O)CCNC(=O)[C@H](O)C(C)(C)COP(=O)([O-])OP(=O)([O-])OC[C@H]1O[C@@H](n2cnc3c(N)ncnc32)[C@H](O)[C@@H]1OP(=O)([O-])[O-]
- 1-octadecanoyl-2-(5Z,8Z,11Z,14Z)-eicosatetraenoyl-3-(9Z)-octadecenoyl-sn-glycerol [1-stearoyl-2-arachidonoyl-3-oleoyl-sn-glycerol]: CHEBI:75729; formula C59H104O6, charge 0; SMILES CCCCC/C=C\C/C=C\C/C=C\C/C=C\CCCC(=O)O[C@@H](COC(=O)CCCCCCC/C=C\CCCCCCCC)COC(=O)CCCCCCCCCCCCCCCCC
- CoA [coenzyme A(4−)]: CHEBI:57287; formula C21H32N7O16P3S, charge -4; SMILES CC(C)(COP(=O)([O-])OP(=O)([O-])OC[C@H]1O[C@@H](n2cnc3c(N)ncnc32)[C@H](O)[C@@H]1OP(=O)([O-])[O-])[C@@H](O)C(=O)NCCC(=O)NCCS
Reaction SMILES (left to right): CCCCC/C=C\C/C=C\C/C=C\C/C=C\CCCC(=O)O[C@@H](CO)COC(=O)CCCCCCCCCCCCCCCCC.CCCCCCCC/C=C\CCCCCCCC(=O)SCCNC(=O)CCNC(=O)[C@H](O)C(C)(C)COP(=O)([O-])OP(=O)([O-])OC[C@H]1O[C@@H](N2C=NC3=C2N=CN=C3N)[C@H](O)[C@@H]1OP(=O)([O-])[O-]>>CCCCC/C=C\C/C=C\C/C=C\C/C=C\CCCC(=O)O[C@@H](COC(=O)CCCCCCC/C=C\CCCCCCCC)COC(=O)CCCCCCCCCCCCCCCCC.CC(C)(COP(=O)([O-])OP(=O)([O-])OC[C@H]1O[C@@H](N2C=NC3=C2N=CN=C3N)[C@H](O)[C@@H]1OP(=O)([O-])[O-])[C@@H](O)C(=O)NCCC(=O)NCCS
Status: approved, chemically balanced.
Gene Ontology function: GO:0004144 diacylglycerol O-acyltransferase activity
Specific form of: an acyl-CoA + a 1,2-diacyl-sn-glycerol = a triacyl-sn-glycerol + CoA (RHEA:10868)

Enzymes curated in Swiss-Prot (6 proteins, 6 organisms):
- Mus musculus (Mouse): Dgat1, Diacylglycerol O-acyltransferase 1 (Q9Z2A7; physiological direction left-to-right; experimental; PMID:9789033)
- Bos taurus (Bovine): DGAT1, Diacylglycerol O-acyltransferase 1 (Q8MK44; physiological direction left-to-right; by similarity)
- Chlorocebus aethiops (Green monkey) (Cercopithecus aethiops): DGAT1, Diacylglycerol O-acyltransferase 1 (Q9GMF1; physiological direction left-to-right; by similarity)
- Dictyostelium discoideum (Social amoeba): dgat1, Diacylglycerol O-acyltransferase 1 (Q55BH9; physiological direction left-to-right; by similarity)
- Homo sapiens (Human): DGAT1, Diacylglycerol O-acyltransferase 1 (O75907; physiological direction left-to-right; by similarity)
- Rattus norvegicus (Rat): Dgat1, Diacylglycerol O-acyltransferase 1 (Q9ERM3; physiological direction left-to-right; by similarity)

Literature: PMID:9789033
